An enzyme

Reaction:
D-sedoheptulose 7-phosphate = demethyl-4-deoxygadusol + phosphate + H2O

Reactions in KEGG:
Sedoheptulose 7-phosphate <=> Demethyl-4-deoxygadusol + Orthophosphate + H2O (R11326)

Substrates:
D-sedoheptulose 7-phosphate

Products:
demethyl-4-deoxygadusol; phosphate; H2O

The enzyme described above: demethyl-4-deoxygadusol synthase
EC 4.2.3.154
Class: Lyases > Carbon-oxygen lyases > Acting on phosphates
Systematic name: D-sedoheptulose-7-phosphate phosphate-lyase (cyclizing; demethyl-4-deoxygadusol-forming)
Also called: Nos2 (gene name); Anb2 (gene name)

Comment:
The enzyme, characterized from the cyanobacterium Nostoc punctiforme PCC 73102, is involved in the biosynthesis of the sunscreen compound shinorine. It requires a divalent metal ion (Zn2+ or Co2+) and an NAD+ cofactor, which is transiently reduced during the reaction. cf. EC 4.2.3.152, 2-epi-5-epi-valiolone synthase and EC 4.2.3.155, 2-epi-valiolone synthase.

Orthologs:
demethyl-4-deoxygadusol synthase (nos2, anb2, K21342)

History:
EC 4.2.3.154 created 2016

References:
Balskus EP and Walsh CT. The genetic and molecular basis for sunscreen biosynthesis in cyanobacteria. Science 329:1653-6 (2010) PMID:20813918
Asamizu S et al. Evolutionary divergence of sedoheptulose 7-phosphate cyclases leads to several distinct cyclic products. J Am Chem Soc 134:12219-29 (2012) PMID:22741921
